RNF216: innate immunity interactions
Curated in InnateDB. Organism: Homo sapiens.

- Complex of 3 interactors (physical association). two hybrid, PMID 21270397; anti bait coimmunoprecipitation, epithelial cell, embryonic kidney cell line, PMID 21270397; affinity chromatography technology, PMID 21270397
- RNF216 interacts with IRF8 (physical association; RNF216 dna). chromatin immunoprecipitation assay, B cell, Burkitt lymphoma cell line, PMID 22096565
- RNF216 interacts with TLR9 (physical association). two hybrid, PMID 15107846
- RNF216 interacts with TRAF3 (physical association). anti tag coimmunoprecipitation, embryonic kidney cell line, PMID 19893624; anti bait coimmunoprecipitation, epithelial cell of lung, lung adenocarcinoma cell line, PMID 19893624; affinity chromatography technology, PMID 19893624
- RNF216 physically interacts with TIRAP (physical interaction). anti tag coimmunoprecipitation, kidney cell line, PMID 16968706
- TLR4 physically interacts with RNF216 (physical interaction). two hybrid, PMID 15107846